Relations of Homo sapiens CEP162 in Comparative Toxicogenomics Database, through Pathway Commons

CEP162 is affected by N(alpha)-methyl-L-tryptophan [PMID 31054353]; Resveratrol [PMID 23557933]; aflatoxin M1 [PMID 30928695]; atrazine [PMID 22378314]; bisphenol A [PMID 31601247]; butanal [PMID 26079696]; cisplatin [PMID 27392435]; copper(II) sulfate [PMID 19549813]; coumarin [PMID 35688186]; cyclosporin A [PMID 25562108]; gallic acid [PMID 34408198]; iron dichloride [PMID 35984750]; methylmercury chloride [PMID 28001369]; paracetamol [PMID 26690555]; perfluorooctane-1-sulfonic acid [PMID 27153767]; progesterone [PMID 18070364]; sodium arsenite [PMID 28589171]; sunitinib [PMID 31533062]; valproic acid [PMID 25979313, 29154799]; vorinostat [PMID 27188386].